EC 3.5.1.41: chitin deacetylase (BRENDA) (part 3 of 5)
Reaction: chitin + H2O = chitosan + acetate

Zhao, Y.; Park, R.D.; Muzzarelli, R.A. Chitin deacetylases: properties and applications (2010), Mar. Drugs, 8, 24-46.
Organisms: Absidia caerulea, Amylomyces rouxii, Anopheles gambiae, Apis mellifera, Aspergillus nidulans, Cryptococcus neoformans, Drosophila melanogaster, Flammulina velutipes, Helicoverpa armigera, Mamestra configurata, Metarhizium anisopliae, Rhizopus circinans, Rhizopus stolonifer, Saccharomyces cerevisiae, Schizosaccharomyces pombe, Scopulariopsis brevicaulis, Tribolium castaneum, Trichoplusia ni, Vibrio cholerae serotype O1, Colletotrichum lindemuthianum, Mortierella sp.
Metals and ions: Ca2+ (the enzyme activity of chitin deacetylase can be enhanced in the presence of Ca2+ (1 mM)) [Drosophila melanogaster, Aspergillus nidulans, Schizosaccharomyces pombe, Apis mellifera, Cryptococcus neoformans, Trichoplusia ni, Vibrio cholerae serotype O1, Colletotrichum lindemuthianum, Helicoverpa armigera, Tribolium castaneum, Rhizopus stolonifer, Scopulariopsis brevicaulis, Absidia caerulea, Anopheles gambiae, Metarhizium anisopliae, Mortierella sp., Rhizopus circinans, Mamestra configurata]; Co2+ (in the presence of Co2+, chitin deacetylase exhibits increased activity on all soluble chitinous substrates, but did not exhibit increased activity on xylan as a substrate) [Amylomyces rouxii]; Co2+ (N-deglycosylation of Cda2p from Saccharomyces cerevisiae results in complete loss of enzyme activity which can be restored by addition of 1 mM Co2+) [Saccharomyces cerevisiae]; Co2+ (the EDTA-inhibited enzyme activity can be completely restored by a simultaneous addition of Co2+ (1 mM)) [Flammulina velutipes]; Co2+ (the enzyme activity of chitin deacetylase can be enhanced in the presence of Co2+ (1 mM)) [Drosophila melanogaster, Aspergillus nidulans, Schizosaccharomyces pombe, Apis mellifera, Cryptococcus neoformans, Trichoplusia ni, Vibrio cholerae serotype O1, Colletotrichum lindemuthianum, Helicoverpa armigera, Tribolium castaneum, Rhizopus stolonifer, Scopulariopsis brevicaulis, Absidia caerulea, Anopheles gambiae, Metarhizium anisopliae, Mortierella sp., Rhizopus circinans, Mamestra configurata]; Mg2+ and Mn2+ do not have activity restaurative effects [Saccharomyces cerevisiae]; Zn2+ (the enzyme activity of chitin deacetylase can be enhanced in the presence of Zn2+ (1 mM)) [Drosophila melanogaster, Aspergillus nidulans, Schizosaccharomyces pombe, Apis mellifera, Cryptococcus neoformans, Trichoplusia ni, Vibrio cholerae serotype O1, Colletotrichum lindemuthianum, Helicoverpa armigera, Tribolium castaneum, Rhizopus stolonifer, Scopulariopsis brevicaulis, Absidia caerulea, Anopheles gambiae, Metarhizium anisopliae, Mortierella sp., Rhizopus circinans, Mamestra configurata]; Zn2+ (Zn2+ is an important metal ion for chitin deacetylase) [Amylomyces rouxii]
Activators (+): acetate (acetate (0.4-4.0 mM) increases the hydrolytic capacity of chitin deacetylase isolated from Aspergillus nidulans when assayed on glycol chitin and chitin oligomers) [Aspergillus nidulans]
Inhibitors (-): EDTA (addition of EDTA eliminates total chitin deacetylase activity) [Absidia caerulea, Amylomyces rouxii, Anopheles gambiae, Apis mellifera, Aspergillus nidulans, Colletotrichum lindemuthianum, Cryptococcus neoformans, Drosophila melanogaster, Flammulina velutipes, Helicoverpa armigera, Mamestra configurata, Metarhizium anisopliae, Mortierella sp., Rhizopus circinans, Rhizopus stolonifer, Saccharomyces cerevisiae, Schizosaccharomyces pombe, Scopulariopsis brevicaulis, Tribolium castaneum, Trichoplusia ni, Vibrio cholerae serotype O1]; enzyme activity is not appreciably inhibited by acetate [Amylomyces rouxii]
Function: physiological function (chitin deacetylase is required for proper spore formation) [Schizosaccharomyces pombe]; physiological function (the enzyme is associated with cell wall synthesis) [Amylomyces rouxii]
Expression: up-regulated (chitin deacetylase is expressed exclusively during sporulation) [Saccharomyces cerevisiae]; up-regulated (chitin deacetylase is produced during vegetative growth) [Cryptococcus neoformans]; up-regulated (chitin deacetylase is specifically expressed during fruiting body development) [Flammulina velutipes]
Localisation: extracellular [Aspergillus nidulans, Colletotrichum lindemuthianum, Rhizopus stolonifer, Mortierella sp., Rhizopus circinans]; periplasm [Amylomyces rouxii, Absidia caerulea]
Source tissue: midgut [Trichoplusia ni, Helicoverpa armigera, Mamestra configurata]; mycelium [Amylomyces rouxii, Absidia caerulea]; peritrophic membrane [Trichoplusia ni, Helicoverpa armigera, Mamestra configurata]; trachea (tracheal extracellular matrix and limited tube elongation) [Drosophila melanogaster]
Molecular weight: 25000 Da [Colletotrichum lindemuthianum]; 26000 Da (one of three isoforms) [Metarhizium anisopliae]; 27000 Da [Aspergillus nidulans]; 31000 Da [Flammulina velutipes]; 32000-33000 Da [Colletotrichum lindemuthianum]; 37000 Da (one of three isoforms) [Metarhizium anisopliae]; 43000 Da [Saccharomyces cerevisiae]; 50000 Da (one of two isoforms) [Mortierella sp.]; 55000 Da [Scopulariopsis brevicaulis]; 59000 Da (one of two isoform) [Mortierella sp.]; 70000 Da (one of three isoforms) [Metarhizium anisopliae]; 75000 Da [Absidia caerulea, Rhizopus circinans]; 75000-80000 Da [Amylomyces rouxii]; 100000 Da [Rhizopus stolonifer]; 150000 Da [Colletotrichum lindemuthianum]
pH optimum: 4.5 [Amylomyces rouxii]; 5 [Absidia caerulea]; 5.5 [Mortierella sp.]; 5.5-6 [Rhizopus circinans]; 7 [Aspergillus nidulans, Flammulina velutipes]; 7.5 [Scopulariopsis brevicaulis]; 8 [Saccharomyces cerevisiae, Colletotrichum lindemuthianum]; 8.5 [Colletotrichum lindemuthianum, Metarhizium anisopliae]; 12 [Colletotrichum lindemuthianum]
Temperature optimum: 37 °C [Rhizopus circinans]; 50 °C [Saccharomyces cerevisiae, Aspergillus nidulans, Colletotrichum lindemuthianum, Amylomyces rouxii, Absidia caerulea]; 55 °C [Scopulariopsis brevicaulis]; 60 °C [Flammulina velutipes, Colletotrichum lindemuthianum, Mortierella sp.]
pI: 2.8 (isoelectric focusing) [Aspergillus nidulans]; 3 (isoelectric focusing) [Colletotrichum lindemuthianum, Amylomyces rouxii]; 3.6-4.1 (isoelectric focusing) [Metarhizium anisopliae]; 3.7 (isoelectric focusing) [Colletotrichum lindemuthianum]
pH stability: 4-10 (the chitin deacetylase is stable in the pH range 4.0-10.0) [Aspergillus nidulans]
Thermal stability: 30-100 °C (the chitin deacetylase is stable in the temperature interval 30-100°C) [Aspergillus nidulans]
Cloning: expressed in Pichia pastoris [Rhizopus circinans]
Names used: CDA [Tribolium castaneum]; CDA1 [Mamestra configurata]; CDA1 (isoform) [Cryptococcus neoformans]; CDA1 (isoform, serpentine) [Drosophila melanogaster]; CDA2 (isoform) [Cryptococcus neoformans]; CDA2 (isoform, vermiform) [Drosophila melanogaster]; Cda2p [Saccharomyces cerevisiae]; CDA3 (isoform) [Cryptococcus neoformans]; D2 chitin deacetylase (inactive isoform) [Rhizopus circinans]; Fpd1 (isoform) [Cryptococcus neoformans]; I3/2 chitin deacetylase (inactive isoform) [Rhizopus circinans]; RC chitin deacetylase (active isoform) [Rhizopus circinans]

Liu, J.; He, Y. Study on enzymatic characteristics of chitin deacetylase (2011), Adv. Mater. Res., 236-238, 996-999.
Organisms: Bacillus amyloliquefaciens, Bacillus amyloliquefaciens Z7
Substrates and products: chitin + H2O -> chitosan + acetate [Bacillus amyloliquefaciens, Bacillus amyloliquefaciens Z7]
Metals and ions: Ca2+ (activates at 1 mM) [Bacillus amyloliquefaciens]; K+ (activates at 1 mM) [Bacillus amyloliquefaciens]; Mg2+ (1 mM Mg2+ shows strongest activating effect) [Bacillus amyloliquefaciens]
Inhibitors (-): Cu2+ (inhibitory at 1 mM) [Bacillus amyloliquefaciens]; Mn2+ (1 mM Mn2+ shows strongest inhibitory effect) [Bacillus amyloliquefaciens]; Pb2+ (inhibitory at 1 mM) [Bacillus amyloliquefaciens]
pH optimum: 6.5 [Bacillus amyloliquefaciens]
Temperature optimum: 40 °C [Bacillus amyloliquefaciens]
Names used: CDA [Bacillus amyloliquefaciens]

Gou, J.; Dong, W.; Zeng, Q.; Zhang, J. Isolation and identification of strains with high chitin deacetylase activity (2012), Adv. Mater. Res., 457-458, 476-479.
Organisms: Rhodococcus sp., Rhodococcus sp. F2-7-3
Substrates and products: 4-nitroacetanilide + H2O -> ? [Rhodococcus sp., Rhodococcus sp. F2-7-3]
pH optimum: 7 [Rhodococcus sp.]
Temperature optimum: 50 °C [Rhodococcus sp.]
Names used: CDA [Rhodococcus sp.]

Zhou, G.; Zhang, H.; He, Y.; He, L. Identification of a chitin deacetylase producing bacteria isolated from soil and its fermentation optimization (2010), Afr. J. Microbiol. Res., 4, 2597-2603.
Organisms: Bacillus amyloliquefaciens
Substrates and products: hexa-N-acetylchitohexaose + H2O -> chitohexaose + acetate
Expression: up-regulated (yeast extract at a concentration of 1.0% is an ideal nitrogen source for enzyme production (16.78 EU/ml). Starch at 2% functions best as the major carbon source for optimum enzyme production (17.84 EU/ml). Magnesium sulfate at a concentration of 0.04% is an ideal inorganic salt for enzyme production (17.45 EU/ml). Ideal pH and temperature for optimum enzyme production are pH 6 and 37°C)
Names used: CDA

Zhao, Y.; Jo, G.H.; Ju, W.T.; Jung, W.J.; Park, R.D. A highly N-glycosylated chitin deacetylase derived from a novel strain of Mortierella sp. DY-52 (2011), Biosci. Biotechnol. Biochem., 75, 960-965.
Organisms: Mortierella sp., Mortierella sp. DY-52
Substrates and products: crab crystalline chitin + H2O -> ? (worst substrate (0.5% deacetylation)) [Mortierella sp.]; crab swollen chitin + H2O -> ? (1.7% deacetylation) [Mortierella sp.]; di-N-acetylchitobiose + H2O -> ? (0.6% deacetylation) [Mortierella sp., Mortierella sp. DY-52]; ethylene glycol chitin + H2O -> chitosan + acetate (best substrate (24.5% deacetlyation)) [Mortierella sp.]; hexa-N-acetylchitohexaose + H2O -> ? (33.2% deacetylation) [Mortierella sp., Mortierella sp. DY-52]; no activity with GlcNAc [Mortierella sp., Mortierella sp. DY-52]; penta-N-acetylchitopentaose + H2O -> ? (25.8% deacetylation) [Mortierella sp., Mortierella sp. DY-52]; shrimp alpha-chitin powder + H2O -> ? (0.7% deacetylation) [Mortierella sp.]; shrimp swollen chitin + H2O -> ? (2.1% deacetylation) [Mortierella sp.]; squid beta-chitin powder + H2O -> ? (3.6% deacetylation) [Mortierella sp.]; tetra-N-acetylchitotetraose + H2O -> ? (25.5% deacetylation) [Mortierella sp., Mortierella sp. DY-52]; tri-N-acetylchitotriose + H2O -> ? (6.3% deacetylation) [Mortierella sp.]; WSCT-50 + H2O -> ? + acetate (water-soluble chitin with degree of deacetylation of 50%) [Mortierella sp.]
Inhibitors (-): Ba2+ (77.9% residual activity at 10 mM) [Mortierella sp.]; Ca2+ (86% residual activity at 10 mM) [Mortierella sp.]; Cd2+ (33.6% residual activity at 10 mM) [Mortierella sp.]; Co2+ (79.7% residual activity at 10 mM) [Mortierella sp.]; Cu2+ (15.4% residual activity at 10 mM) [Mortierella sp.]; EDTA (59.8% residual activity at 10 mM) [Mortierella sp.]; Fe2+ (55.6% residual activity at 10 mM) [Mortierella sp.]; Mn2+ (68.2% residual activity at 10 mM) [Mortierella sp.]; Ni2+ (51.2% residual activity at 10 mM) [Mortierella sp.]; Pb2+ (32.3% residual activity at 10 mM) [Mortierella sp.]; Zn2+ (74.7% residual activity at 10 mM) [Mortierella sp.]
KM: 1.1 mM for hexa-N-acetylchitohexaose (at pH 6.0 and 50°C) [Mortierella sp.]
Specific activity: 3 µmol/min/mg (culture filtrate, using water-soluble chitin with degree of deacetylation of 50% as substrate, at pH 6.0 and 50°C) [Mortierella sp.]; 175 µmol/min/mg (after 58fold purification, using water-soluble chitin with degree of deacetylation of 50% as substrate, at pH 6.0 and 50°C) [Mortierella sp.]
Localisation: extracellular [Mortierella sp.]
Post-translational modification: glycoprotein (a highly N-glycosylated protein) [Mortierella sp.]
Subunits: monomer (1 * 52000, SDS-PAGE) [Mortierella sp.]
Molecular weight: 52000 Da (1 * 52000, SDS-PAGE) [Mortierella sp.]; 67000 Da (gel filtration) [Mortierella sp.]
pH optimum: 6 [Mortierella sp.]
pH range: 3-10 (the enzyme maintains 90% of its activity at pH between 5.0 and 7.0 and about 35% activity at pH 3.0 and 8.0) [Mortierella sp.]
Temperature optimum: 60 °C [Mortierella sp.]
Temperature range: 40-70 °C (about 50% activity at 40 and 70°C) [Mortierella sp.]
pI: 4.2-4.8 (isoelectric focusing) [Mortierella sp.]
Thermal stability: 10-40 °C (the enzyme is stable up to 40°C, then rapidly losing activity with less 70% residual activity at 50°C and less than 10% activity at 60°C after 2 h incubation) [Mortierella sp.]
Purification: ammonium sulfate precipitation, phenyl Sepharose column chromatography, Sephacryl S-300 gel filtration, and Resource Q column chromatography [Mortierella sp.]
Names used: CDA [Mortierella sp.]

Jaworska, M.M. Chitin deacetylase product inhibition (2011), Biotechnol. J., 6, 244-247.
Organisms: Absidia orchidis vel coerulea
Substrates and products: chitin + H2O -> chitosan + acetate
Inhibitors (-): acetate (competitive inhibition)
Ki: 0.286 mM for acetate (pH and temperature not specified in the publication)

Pareek, N.; Vivekanand, V.; Saroj, S.; Sharma, A.; Singh, R. Purification and characterization of chitin deacetylase from Penicillium oxalicum SAEM-51 (2012), Carbohydr. Polym., 87, 1091-1097.
Organisms: Penicillium oxalicum, Penicillium oxalicum SAEM-51
Protein: the strain is developed by mutagenesis from wild-type strain ITCC 6965, isolated from residual materials from sea food processing industry, Saubhagya Seafoods, Porbandar Gujarat, India [Penicillium oxalicum, Penicillium oxalicum SAEM-51]
Natural substrates and products: chitin + H2O -> chitosan + acetate [Penicillium oxalicum, Penicillium oxalicum SAEM-51]
Substrates and products: chitin + H2O -> chitosan + acetate (100% activity) [Penicillium oxalicum, Penicillium oxalicum SAEM-51]; chitin + H2O -> chitosan + acetate (the enzyme deacetylates glycol chitin and chitin oligomers having degree of polymerization of more than four) [Penicillium oxalicum, Penicillium oxalicum SAEM-51]; di-N-acetylchitobiose + H2O -> ? (marginal activity, 16.3% activity compared to glycol chitin) [Penicillium oxalicum]; the enzyme is not able to deacetylate N-acetyl glucosamine [Penicillium oxalicum, Penicillium oxalicum SAEM-51]; no activity with N-acetyl glucosamine, marginal activity towards (GlcNAc)2 and (GlcNAc)3 [Penicillium oxalicum, Penicillium oxalicum SAEM-51]; penta-N-acetylchitopentaose + H2O -> ? (highly active, 121.8% activity compared to glycol chitin) [Penicillium oxalicum]; tri-N-acetylchitotriose + H2O -> ? (marginal activity, 25.94% activity compared to glycol chitin) [Penicillium oxalicum]
Metals and ions: Ca2+ (activates) [Penicillium oxalicum]; Cd2+ (activates) [Penicillium oxalicum]; Co2+ (activates) [Penicillium oxalicum]; Cu2+ (activates) [Penicillium oxalicum]; Fe2+ (activates) [Penicillium oxalicum]; Mg2+ (activates) [Penicillium oxalicum]
Inhibitors (-): acetate (sodium acetate at 80-100 mM results in 30-80% loss in activity; while 50% of the activity is retained at 90 mM concentration) [Penicillium oxalicum]; Bi2+ (inhibitory at 1 mM) [Penicillium oxalicum]; EDTA (inhibitory at 1 mM) [Penicillium oxalicum]; Mo2+ (inhibitory at 1 mM) [Penicillium oxalicum]; no inhibition by acetate; not inhibited by up to 60 mM acetate [Penicillium oxalicum]; Pb2+ (inhibitory at 1 mM) [Penicillium oxalicum]; Zn2+ (inhibitory at 1 mM) [Penicillium oxalicum]
KM: Michaelis-Menten kinetics [Penicillium oxalicum]
Specific activity: 0.63 µmol/min/mg (crude extract, at pH 9.0 and 50°C) [Penicillium oxalicum]; 55.38 µmol/min/mg (after 88.25fold purification, at pH 9.0 and 50°C) [Penicillium oxalicum]; 55.38 µmol/min/mg (purified enzyme, pH 9.0, 50°C) [Penicillium oxalicum]
Function: the enzyme structure shows presence of 56.26% alpha-helical and 15.63% beta-helical structures, structure comparison, overview [Penicillium oxalicum]
Localisation: extracellular [Penicillium oxalicum]
Subunits: x * 53000, SDS-PAGE [Penicillium oxalicum]
Molecular weight: 53000 Da (x * 53000, SDS-PAGE) [Penicillium oxalicum]
pH optimum: 9 [Penicillium oxalicum]
Temperature optimum: 50 °C [Penicillium oxalicum]
Temperature range: 30-80 °C (activity range, profile overview) [Penicillium oxalicum]; 40-70 °C (about 50% activity at 40 and 70°C) [Penicillium oxalicum]
pI: 5.2 (isoelectric focusing) [Penicillium oxalicum]
pH stability: 5-7 (purified enzyme, 24 h, 25-55% activity remaining) [Penicillium oxalicum]; 5-9 (the enzyme retains 100% of its activity at pH 9.0 after 24 h of incubation. Further, it retains about 25-55% of its activity when incubated with buffers of comparatively lower pH of 5.0-7.0) [Penicillium oxalicum]; 9 (purified enzyme, 24 h, completely stable) [Penicillium oxalicum]
Thermal stability: thermodynamics of enzyme denaturation, overview [Penicillium oxalicum]; 50 °C (the enzyme has a half-life of 693.10 min at 50°C) [Penicillium oxalicum]; 50 °C (purified enzyme, pH 9.0, half-life is 693.10 min) [Penicillium oxalicum]; 60 °C (purified enzyme, pH 9.0, 80% activity remaning after 180 min) [Penicillium oxalicum]; 70 °C (purified enzyme, pH 9.0, 50% activity remaning after 180 min) [Penicillium oxalicum]; 80 °C (purified enzyme, pH 9.0, inactivation after 120 min) [Penicillium oxalicum]
Purification: CM-Sepharose column chromatography and DEAE-Sepharose column chromatography [Penicillium oxalicum]; native extracellular enzyme 88.25fold to homogeneity by ultrafiltration, cation and anion exchange chromatography [Penicillium oxalicum]
Names used: CDA [Penicillium oxalicum]

Suresh, P.; Sachindra, N.; Bhaskar, N. Solid state fermentation production of chitin deacetylase by Colletotrichum lindemuthianum ATCC 56676 using different substrates (2011), J. Food Sci. Technol., 48, 349-356.
Organisms: Colletotrichum lindemuthianum, Colletotrichum lindemuthianum ATCC 56676
Substrates and products: chitin + H2O -> chitosan + acetate [Colletotrichum lindemuthianum, Colletotrichum lindemuthianum ATCC 56676]
Expression: up-regulated (commercial wheat bran medium (pH 6.4) supplemented with chitosan favors maximal chitin deacetylase yield) [Colletotrichum lindemuthianum]
Localisation: extracellular [Colletotrichum lindemuthianum]
Names used: chitin amidohydrolase, [Colletotrichum lindemuthianum]

Zhao, Y.; Kim, Y.; Oh, K.; Nguyen, V.; Park, R. Production and characterization of extracellular chitin deacetylase from Absidia corymbifera DY-9 (2010), J. Korean Soc. Appl. Biol. Chem., 53, 119-126.
Organisms: Lichtheimia corymbifera, Lichtheimia corymbifera DY-9
Substrates and products: chitin + H2O -> chitosan + acetate (19% activity compared to WSCT-50) [Lichtheimia corymbifera, Lichtheimia corymbifera DY-9]; CM chitin + H2O -> ? (8% degree of deacetylation with 13% activity compared to water-soluble chitin with degree of deacetylation 50%) [Lichtheimia corymbifera]; crab chitosan + H2O -> ? (71-88% degree of deacetylation with 21-10% activity compared to water-soluble chitin with degree of deacetylation 50%) [Lichtheimia corymbifera]; di-N-acetylchitobiose + H2O -> ? (35% activity compared to hepta-N-acetylchitoheptaose) [Lichtheimia corymbifera, Lichtheimia corymbifera DY-9]; hepta-N-acetylchitoheptaose + H2O -> ? (100% activity) [Lichtheimia corymbifera]; hexa-N-acetylchitohexaose + H2O -> ? (95.3% activity compared to hepta-N-acetylchitoheptaose) [Lichtheimia corymbifera, Lichtheimia corymbifera DY-9]; GlcNAc, colloidal chitin, regenerated chitin, beta-chitin and crystal crab chitins with different particle size are not deacetylated by the crude enzyme [Lichtheimia corymbifera, Lichtheimia corymbifera DY-9]; penta-N-acetylchitopentaose + H2O -> ? (75.7% activity compared to hepta-N-acetylchitoheptaose) [Lichtheimia corymbifera, Lichtheimia corymbifera DY-9]; swollen chitin + H2O -> ? (8% degree of deacetylation with 6% activity compared to water-soluble chitin with degree of deacetylation 50%) [Lichtheimia corymbifera]; tetra-N-acetylchitotetraose + H2O -> ? (41.8% activity compared to hepta-N-acetylchitoheptaose) [Lichtheimia corymbifera]; tri-N-acetylchitotriose + H2O -> ? (38.9% activity compared to hepta-N-acetylchitoheptaose) [Lichtheimia corymbifera]; WSCT-50 + H2O -> ? + acetate (100% activity, water-soluble chitin with degree of deacetylation 50%) [Lichtheimia corymbifera]
Metals and ions: Ca2+ (164% activity at 1 mM) [Lichtheimia corymbifera]; Co2+ (184% activity at 10 mM) [Lichtheimia corymbifera]; Mg2+ (130% activity at 1 or 10 mM) [Lichtheimia corymbifera]; Mn2+ (117% activity at 10 mM) [Lichtheimia corymbifera]
Inhibitors (-): acetate (the enzyme is strongly inhibited by acetate with a concentration higher than 1 mM) [Lichtheimia corymbifera]; Ag+ (70% residual activity at 10 mM) [Lichtheimia corymbifera]; Cu2+ (14% residual activity at 10 mM) [Lichtheimia corymbifera]; EDTA (complete inhibition at 10 mM) [Lichtheimia corymbifera]; Fe2+ (10% residual activity at 10 mM) [Lichtheimia corymbifera]; Fe3+ (80% residual activity at 10 mM) [Lichtheimia corymbifera]; Hg2+ (complete inhibition at 10 mM) [Lichtheimia corymbifera]; Ni2+ (24% residual activity at 10 mM) [Lichtheimia corymbifera]; Pb2+ (6% residual activity at 10 mM) [Lichtheimia corymbifera]; Sn2+ (complete inhibition at 10 mM) [Lichtheimia corymbifera]; Zn2+ (30% residual activity at 10 mM) [Lichtheimia corymbifera]
Expression: up-regulated (the highest yield of enzyme is achieved in a liquid medium containing 2% powder chitin at pH 9.0, 28°C and 150 rpm) [Lichtheimia corymbifera]
Localisation: extracellular [Lichtheimia corymbifera]
pH optimum: 6.5 [Lichtheimia corymbifera]
Temperature optimum: 55 °C [Lichtheimia corymbifera]
pH stability: 8-9 [Lichtheimia corymbifera]
Thermal stability: 20-45 °C (the enzyme is stable below 40°C but the activity significantly declines above 45°C) [Lichtheimia corymbifera]
Names used: CDA [Lichtheimia corymbifera]

Pareek, N.; Vivekanand, V.; Dwivedi, P.; Singh, R.P. Penicillium oxalicum SAEM-51: a mutagenised strain for enhanced production of chitin deacetylase for bioconversion to chitosan (2011), New Biotechnol., 28, 118-124.
Organisms: Penicillium oxalicum, Penicillium oxalicum SAEM-51
Substrates and products: chitin + H2O -> chitosan + acetate [Penicillium oxalicum, Penicillium oxalicum SAEM-51]
Expression: up-regulated (Penicillium oxalicum SAEM-51 is a hyperproducer of chitin deacetylase. Microwave irradiation (10 sec) has about 2fold enhanced level of extracellular but not intracellular enzyme production. Glucose as compared to chitin or colloidal chitin results in increased levels of enzyme production. However, replacement of glucose with chitinous substrates prolonges the duration for enzyme production) [Penicillium oxalicum]
Names used: CDA [Penicillium oxalicum]

Pacheco, N.; Trombotto, S.; David, L.; Shirai, K. Activity of chitin deacetylase from Colletotrichum gloeosporioides on chitinous substrates (2013), Carbohydr. Polym., 96, 227-232.
Organisms: Colletotrichum gloeosporioides
Protein: CF-6
Natural substrates and products: chitin + H2O -> chitosan + acetate; chitin + H2O; comment, then products: CF-6 chitosan + acetate
Substrates and products: chitin + H2O -> chitosan + acetate; chitin + H2O reacetylated commercial chitosan with 52% acetylation degree is used as substrate, optimization of reaction conditions, overview; products: chitosan + acetate; chitin + H2O -> CF-6 chitosan + acetate; chitin + H2O reacetylated commercial chitosan with 52% acetylation degree is used as substrate, optimization of reaction conditions, overview; products: CF-6 chitosan + acetate
Localisation: extracellular
Source tissue: cell suspension culture enzyme production by submerged fermentation, highest specific activity of 0.018 U/mg protein is obtained after 96 h of cultivation at pH 6 and 28°C
Temperature optimum: 37 assay at
Purification: native extracellular enzyme partially by ammonium sulfate fractionation and dialysis
Names used: CDA
Specific activity (µmol/min/mg): 0.018 pH 6.0, 28°C
pH Optimum: 8.5 assay at

Quan, G.; Ladd, T.; Duan, J.; Wen, F.; Doucet, D.; Cusson, M.; Krell, P.J. Characterization of a spruce budworm chitin deacetylase gene: stage- and tissue-specific expression, and inhibition using RNA interference (2013), Insect Biochem. Mol. Biol., 43, 683-691.
Organisms: Choristoneura fumiferana
Protein: CDA2 (S5YT69), CDA2 (S5Z6S1) (CDA2 (S5YT69): isozyme b; gene CDA2, splice variant isozyme B; CDA2 (S5Z6S1): isozyme a; gene CDA2, splice variant isozyme A)
Function: malfunction (enzyme silencing results in abnormal molting phenotypes); the isoforms differ only in the alternatively spliced region, representing 43 and 37 amino acid residues in isoforms A and B, respectively; physiological function (the strong expression of CfCDA2 in the epidermis of molting individuals points to an important role of this gene in the molting process of Choristoneura fumiferana)
Source tissue: epidermis (epidermis of molting larvae and day 0 pupae); larva; the signal is absent or faint in the midgut and larval fat body, tissue- and stage-specific expression of the isozyme, overview
Variants: RNAi-induced depletion of CfCDA2 transcripts, CfCDA2 transcript levels are strongly suppressed in 5thand 6th-instar larvae injected with CfCDA2-specific dsRNA, compared to controls, CfCDA2 transcript levels are 20% and 50% those of controls in injected 5th- and 6th-instar larvae, respectively
Subunits: x * 61000, about, isozyme B, sequence calculation; x * 62000, about, isozyme A, sequence calculation
Molecular weight: 61000 Da (x * 61000, about, isozyme B, sequence calculation); 62000 Da (x * 62000, about, isozyme A, sequence calculation)
pI: 4.6 (isozyme A, sequence calculation); 4.6 (isozyme B, sequence calculation)
Cloning: gene CfCDA2a, DNA and amino acid sequence determination and analysis, genetic structure, sequence comparisons, quantitative real-time RT-PCR expression analysis; gene CfCDA2b, DNA and amino acid sequence determination and analysis, genetic structure, sequence comparisons, quantitative real-time RT-PCR expression analysis
Names used: CDA

Zhong, X.W.; Wang, X.H.; Tan, X.; Xia, Q.Y.; Xiang, Z.H.; Zhao, P. Identification and molecular characterization of a chitin deacetylase from Bombyx mori peritrophic membrane (2014), Int. J. Mol. Sci., 15, 1946-1961.
Organisms: Bombyx mori
Protein: CDA7 (H9JW44) (gene BmCDA7)
Natural substrates and products: the enzyme catalyses the hydrolysis of the acetamido group in the N-acetylglucosamine units of chitin and chitosan, generating glucosamine units and acetic acid
Function: the enzyme sequence has a 16 amino acid residue signal peptide, a putative polysaccharide deacetylase-like domain (residues 46-182), and 15 cysteine residues present in three clusters, residues 24-83, 183-243, and 332-365, structure comparison, overview
Source tissue: epithelium; larva (the BmCDA7 gene is expressed by the newly hatched silkworm larvae until day seven of the fifth instar and is expressed at a high level in the newly exuviated larvae of different instars); midgut; enzyme expression analysis by reverse transcription-PCR, temporal expression profiles and tissue distribution, overview; peritrophic membrane (an acellular structure secreted by midgut cells lines the digestive tract in most insects that has important roles in facilitating food digestion and providing protection to the gut epithelium)
Post-translational modification: glycoprotein (the enzyme contains a putative N-glycosylation site at Asn168, and putative O-glycosylation sites at Thr209 and Thr215. The BmCDA7 protein might be both N- and O-glycosylated)
Subunits: x * 41000, recombinant His-tagged enzyme, SDS-PAGE, x * 41400, about, full-length enzyme, sequence calculation, x * 41260, enzyme without signal peptide, sequence calculation
Molecular weight: 41000 Da (x * 41000, recombinant His-tagged enzyme, SDS-PAGE, x * 41400, about, full-length enzyme, sequence calculation, x * 41260, enzyme without signal peptide, sequence calculation); 41260 Da (x * 41000, recombinant His-tagged enzyme, SDS-PAGE, x * 41400, about, full-length enzyme, sequence calculation, x * 41260, enzyme without signal peptide, sequence calculation); 41400 Da (x * 41000, recombinant His-tagged enzyme, SDS-PAGE, x * 41400, about, full-length enzyme, sequence calculation, x * 41260, enzyme without signal peptide, sequence calculation)
pH optimum: 7.4 (assay at)
Temperature optimum: 50 °C (assay at)
pI: 5.2 (sequence calculation)
Cloning: gene BmCDA7, DNA and amino acid sequence determination and analysis, phylogenetic analysis, functional expression in Pichia pastoris strain GS115, recombinant expression of His-tagged enzyme in Escherichia coli strain BL21 (DE3)
Purification: recombinant His-tagged enzyme from Escherichia coli strain BL21 (DE3) by nickel affinity chromatography
Names used: BmCDA7

Kang, L.; Liang, Y.; Ma, L. Novel characteristics of chitin deacetylase from Colletotrichum lindemuthianum: production of fully acetylated chitooligomers, and hydrolysis of deacetylated chitooligomers (2014), Process Biochem., 49, 1936-1940.
Organisms: Colletotrichum lindemuthianum
Substrates and products: monoacetylated chitopentaose + H2O -> chitopentaose + acetate; monoacetylated chitotetraose + H2O -> chitotetraose + acetate; monoacetylated chitotriose + H2O -> chitotriose + acetate; the recombinant enzyme deacetylates the complex oligosaccharide substrates with various acetyls produced by endo-chitosanase from Aspergillus fumigatus hydrolyzing chitosan. Substrate and product identification by mass spectrometric analysis, overview. (GlcNAc)4 is fully deacetylated into (GlcN)4, and the enzyme deacetylates (GlcNAc)4 and (GlcNAc)5 much faster than (GlcNAc)3 and (GlcNAc)2. Chitotriose is also fully deacetylated through a random deacetylation process, while chitobiose (GlcNAc)2, is only deacetylated at the non-reducing GlcNAc residue. The enzyme exclusively produces Glc-NGlcNAc, and cannot deacetylate GlcNAc; products: (not stated)
Temperature optimum: 60 assay at
Cloning: recombinant expression in Pichia pastoris
Names used: ClCDA
pH Optimum: 8.5 assay at

Naqvi, S.; Cord-Landwehr, S.; Singh, R.; Bernard, F.; Kolkenbrock, S.; El Gueddari, N.E.; Moerschbacher, B.M. A recombinant fungal chitin deacetylase produces fully defined chitosan oligomers with novel patterns of acetylation (2016), Appl. Environ. Microbiol., 82, 6645-6655 .
Organisms: Puccinia graminis f. sp. tritici
Protein: D25_4 (B0B0H7)
Substrates and products: acetylated chitin polymer + H2O -> ? (increasing activity with increasing chain length); acetylated chitosan polymer + H2O -> ? (increasing activity with increasing degree of acetylation); alpha-chitin + H2O -> ?; beta-chitin + H2O -> ?; chitin hexamer + H2O -> ?; colloidal chitin + H2O -> ? (high activity); mass spectrometric sequencing of the products obtained by enzymatic deacetylation of chitin oligomers, i.e. tetramers to hexamers, revealing that PgtCDA generates paCOS with specific acetylation patterns of A-A-D-D, A-A-D-D-D, and A-A-D-D-D-D, respectively (A = GlcNAc, D = GlcN), indicating that PgtCDA cannot deacetylate the two GlcNAc units closest to the oligomer's nonreducing end. Detailed product analysis, detection method, overview. Pronounced regioselectivity of the enzyme
Specific activity: activity of recombinant PgtCDA produced in different bacterial expression strains with chitin hexamer at pH 8.0 and 37°C, overview
Function: molecular structure-function relationships, three-dimensional modeling. Bioinformatic analysis of the chitin deacetylase PgtCDA gene
pH optimum: 8-9 (recombinant enzyme)
pH range: 5-10 (activity range, profile overview, recombinant enzyme)
Temperature optimum: 50 °C (recombinant enzyme)
Temperature range: 10-60 °C (activity range, profile overview, recombinant enzyme)
Cloning: gene cda1, sequence comparison with ClCDA from Colletotrichum lindemuthianum, recombinant expression in Escherichia coli and secretion into the periplasmic space of the bacterial host, recombinant expression of MBP-tagged, StrepII-tagged, or His-tagged enzyme in Escherichia coli strains BL21(DE3), ER2508, or Rosetta 2(DE3), optimal expression in Escherichia coli strain Rosetta2(DE3)/pLysSRARE as MBP-tagged enzyme
Application: synthesis (recombinant enzyme is used to produce partially acetylated chitosan oligosaccharides from chitin oligomers, whereby the pronounced regioselectivity of the enzyme leads to the production of defined products with novel patterns of acetylation)
Names used: CDA1; PgtCDA

Karthik, N.; Binod, P.; Pandey, A. SSF production, purification and characterization of chitin deacetylase from Aspergillus flavus (2018), Biocatal. Biotransform., 36, 296-306 .
Organisms: Aspergillus flavus
Substrates and products: colloidal chitin + H2O -> ?; glycol chitin + H2O -> ?; N,N',N'',N'''-tetraacetylchitotetraose + H2O -> ?; N,N',N''-triacetylchitotriose + H2O -> ?; N,N'-diacetylchitobiose + H2O -> ?; N-acetylglucosamine + H2O -> ?
Metals and ions: K+ (slight activation at 10 mM); Mn2+ (slight activation); no or poor effects by 10-20 mm Na+, Sn2+, and Ni2+; Na+ (slight activation at 10 mM); Zn2+ (slight activation)
Activators (+): Triton X-100 (slight activation at 1%); Tween 20 (slight activation at 1%); Tween 40 (slight activation at 1%); Tween 60 (slight activation at 1%); Tween 80 (about 30% activation at 1%)
Inhibitors (-): 2-mercaptoethanol (strong inhibition); Ag+; Co2+; Cu2+; DTT (strong inhibition); EDTA; Fe2+; Fe3+; Hg2+; Mg2+; no product inhibition by acetate up to 70 mM concentration; SDS (strong inhibition); Urea (moderate inhibition)
KM: Km and kcat values of the enzyme are determined to be 9.45 mg/ml using colloidal chitin as substrate, Michaelis-Menten kinetics
kcat: Km and kcat values of the enzyme are determined to be 26.72/s using colloidal chitin as substrate
Specific activity: 55.91 µmol/min/mg (purified native enzyme, substrate colloidal chitin, pH 6.5, 50°C)
Localisation: extracellular
Source tissue: the CDA production in SSF increases 1.79fold in comparison to the unoptimized basal level medium. Optimization of significant parameters affecting CDA production in SSF by response surface methodology (RSM); mycelium (solid-substrate fermentation, wheat bran is used as the substrate)
Subunits: x * 28000, SDS-PAGE
pH optimum: 8
pH range: 2.5-10.5 (activity range, profile overview)
Temperature optimum: 50 °C
pH stability: 2.5-10.5 (stability range, profile overview. Most stable at pH 7.0-9.0)
Thermal stability: 40 °C (purified native enzyme, 3 h, stable); 50 °C (purified native enzyme, 3 h, 40% activity remaining, half-life is 135 min. At temperatures above 50°C, the enzyme stability is significantly reduced)
Purification: native enzyme 3.94fold by ammonium sulfate precipitation, ion exchange chromatography, and gel filtration
Names used: CDA